Left side:
- 11-O-acetylcyathatriol: CHEBI:194354; formula C22H34O4, charge 0; SMILES CC(=O)O[C@@H]1C[C@@H]2C3=C(C(C)C)CC[C@]3(C)CC[C@@]2(C)[C@@H](O)C=C1CO
- UDP-alpha-D-xylose [UDP-α-D-xylose(2−)]: CHEBI:57632; formula C14H20N2O16P2, charge -2; SMILES O=c1ccn([C@@H]2O[C@H](COP(=O)([O-])OP(=O)([O-])O[C@H]3OC[C@@H](O)[C@H](O)[C@H]3O)[C@@H](O)[C@H]2O)c(=O)[nH]1
Right side:
- erinacine Q: CHEBI:194357; formula C27H42O8, charge 0; SMILES CC(=O)O[C@@H]1C[C@@H]2C3=C(C(C)C)CC[C@]3(C)CC[C@@]2(C)[C@@H](O[C@@H]2OC[C@@H](O)[C@H](O)[C@H]2O)C=C1CO
- UDP [UDP(3−)]: CHEBI:58223; formula C9H11N2O12P2, charge -3; SMILES O=c1ccn([C@@H]2O[C@H](COP(=O)([O-])OP(=O)([O-])[O-])[C@@H](O)[C@H]2O)c(=O)[nH]1
- H(+) [hydron]: CHEBI:15378; formula H, charge 1; SMILES [H+]
Reaction SMILES (left to right): [H][C@]12C[C@@H](OC(C)=O)C(CO)=C[C@H](O)[C@]1(C)CC[C@@]1(C)CCC(C(C)C)=C12.O=C1C=CN([C@@H]2O[C@H](COP(=O)([O-])OP(=O)([O-])O[C@H]3OC[C@@H](O)[C@H](O)[C@H]3O)[C@@H](O)[C@H]2O)C(=O)N1>>[H][C@]12C[C@@H](OC(C)=O)C(CO)=C[C@H](O[C@@H]3OC[C@@H](O)[C@H](O)[C@H]3O)[C@]1(C)CC[C@@]1(C)CCC(C(C)C)=C12.O=C1C=CN([C@@H]2O[C@H](COP(=O)([O-])OP(=O)([O-])[O-])[C@@H](O)[C@H]2O)C(=O)N1.[H+]
Status: approved, chemically balanced.

Enzymes curated in Swiss-Prot (1 proteins, 1 organisms):
- Hericium erinaceus (Lion's mane mushroom) (Hydnum erinaceus): eriJ, UDP-glycosyltransferase eriJ (A0A1V0QSE8; physiological direction left-to-right; experimental; PMID:31535864)

Literature: PMID:31535864

These participants make up RHEA:75583: 11-O-acetylcyathatriol + UDP-alpha-D-xylose = erinacine Q + UDP + H(+)
Cross-references: MetaCyc RXN-23536
